Organism: Arabidopsis thaliana
Source: AraCyc 15.0

Reaction steps:
1. castasterone + 3'-phosphoadenylyl-sulfate => a castasterone-sulfate + adenosine 3',5'-bisphosphate (EC 2.8.2)
   enzyme: castasterone sulfotransferase, encoded by AT2G14920.1; Km castasterone 14 µM; evidence: experimental, PMID 17039368. Note: The Vmax for this enzyme with brassinolide is 3 pkatal mg^-1 and the Vmax Km-1 is 0.2 pkatal mg^-1 μM^-1 [PMID 17039368].  The C22 hydroxyl group may be a likely target for sulfate addition.
   enzyme: castasterone sulfotransferase, encoded by AT1G13420.1, AT1G13430.1; evidence: computational
2. brassinolide + 3'-phosphoadenylyl-sulfate => a brassinolide sulfate + adenosine 3',5'-bisphosphate (EC 2.8.2)
   enzyme: brassinolide sulfotransferase, encoded by AT1G13430.1, AT1G13420.1; evidence: computational
   enzyme: brassinolide sulfotransferase, encoded by AT2G14920.1; Km brassinolide 16 µM; evidence: experimental, PMID 17039368. Note: The Vmax for this enzyme with brassinolide is 5 pkatal mg^-1 and the Vmax Km-1 is 0.3 pkatal mg^-1 μM^-1 [PMID 17039368].  The C22 hydroxyl group may be a likely target for sulfate addition.
3. brassinolide + UDP-α-D-glucose => brassinolide-23-O-glucoside + UDP + H+ (EC 2.4.1)
   enzyme: UDP-glycosyltransferase, encoded by AT2G36770.1, AT2G36760.1, AT2G36780.1; evidence: computational
   enzyme: brassinolide 23-O-glucosyltransferase, encoded by UGT73C1 (AT2G36750.1)
   enzyme: brassinolide 23-O-glucosyltransferase, encoded by UGT73C5 (AT2G36800.1); evidence: experimental, PMID 16214889. Note: Overexpression of UGT73C5 in Arabidopsis led to brassinosteroid-deficient phenotypes. Feeding the UGT73C5-overexpressing plants with brassinosteroids castasterone (CS) and brassinolide (BL) caused a two orders of magnitude increase of 23-O-glucosides of CS and BL. The results suggested a role of glucosylation by UGT73C5 in BR homeostasis.
   enzyme: UDP-glucose:flavonol-3-O-glycoside-7-O-glucosyltransferase, encoded by UGT73C6 (AT2G36790.1)
   enzyme: brassinolide 23-O-glucosyltransferase, encoded by AT3G53150.1; evidence: computational
4. castasterone + UDP-α-D-glucose => castasterone-23-O-glucoside + UDP + H+ (EC 2.4.1)
   enzyme: UDP-glycosyltransferase, encoded by AT2G36760.1, AT2G36780.1, AT2G36770.1; evidence: computational
   enzyme: castasterone 23-O-glucosyltransferase, encoded by AT3G53150.1; evidence: computational
   enzyme: castasterone 23-O-glucosyltransferase, encoded by UGT73C5 (AT2G36800.1); evidence: experimental, PMID 16214889. Note: Overexpression of UGT73C5 in Arabidopsis led to brassinosteroid-deficient phenotypes. Feeding the UGT73C5-overexpressing plants with brassinosteroids castasterone (CS) and brassinolide (BL) caused a two orders of magnitude increase of 23-O-glucosides of CS and BL. The results suggested a role of glucosylation by UGT73C5 in BR homeostasis.
   enzyme: castasterone 23-O-glucosyltransferase, encoded by UGT73C1 (AT2G36750.1)
   enzyme: UDP-glucose:flavonol-3-O-glycoside-7-O-glucosyltransferase, encoded by UGT73C6 (AT2G36790.1)
5. brassinolide + oxygen + a reduced electron acceptor => 26-hydroxybrassinolide + H2O + an oxidized electron acceptor
   enzyme: AT2G46950, encoded by AT2G46950.1; evidence: computational
   enzyme: AT4G27710, encoded by AT4G27710.1; evidence: computational
   enzyme: AT2G46960, encoded by AT2G46960.2; evidence: computational
   enzyme: AT1G75130, encoded by AT1G75130.1; evidence: computational
   enzyme: brassinolide C-26 hydroxylase, encoded by CYP734A1 (AT2G26710.1); evidence: experimental, PMID 14605216
6. castasterone + oxygen + a reduced electron acceptor => 26-hydroxycastasterone + H2O + an oxidized electron acceptor (EC 1.14.14)
   enzyme: AT2G46950, encoded by AT2G46950.1; evidence: computational
   enzyme: AT1G75130, encoded by AT1G75130.1; evidence: computational
   enzyme: AT2G46960, encoded by AT2G46960.2; evidence: computational
   enzyme: castasterone C-26 hydroxylase, encoded by CYP734A1 (AT2G26710.1); evidence: experimental, PMID 14605216
   enzyme: AT4G27710, encoded by AT4G27710.1; evidence: computational

Genes (15): ST4A, ST4B, ST4C, AT2G36770, UGT73C1, DOGT1, UGT73C2, AT2G36780, UGT73C6, UGT73D1, CYP709B2, CYP709B3, CYP709B1, CYP721A1, BAS1

The pathway described above is: brassinosteroids inactivation

Identifier: PWY-6546
Pathway class: Inactivation; Metabolic Clusters; Plant Hormone Degradation
Linked pathways: brassinolide -> brassinosteroid biosynthesis II -> brassinosteroid biosynthesis I; castasterone -> brassinosteroid biosynthesis II -> brassinosteroid biosynthesis I
Evidence: experimental
References: PMID 14605216, 16214889

Summary:
Brassinosteroids (BR) are growth-promoting plant hormones. Brassinolide is the most active BR, whereas 26-hydroxybrassinolide is an inactive hormone [PMID 14605216]. Two CYP450s have been identified in Arabidopsis to inactivate BR, however via different biochemical mechanisms. CYP734A1 (previously called CYP72B1) was shown, biochemically and genetically, to be a C-26 hydroxylase that inactivates BR by converting brassinolide and castasteron to 26-hydroxybrassinolide and 26-hydroxycastasterone, respectively [PMID 14605216]. CYP72C1 is a homolog of CYP734A1. Although metabolite analysis of CYP72C1 over-expression mutant indicated that brassinolide, castasterone, 6-deoxocastasterone, 3-dehydro-6-deoxoteasterone, 6-deoxotyphasterol and typhasterol are all potential substrates of CYP72C1, no corresponding C-26 hydroxylation products was found [PMID 15773851]. The mode of action for CYP72C1 is unclear.

In addition to 26-hydroxylation, BR may be inactivated by 23-O-glucosulation. Over-expression of the Arabidopsis UDP-glucosyltransferase UGT73C5 in Arabidopsis plants led to BR-deficient phenotypes. Feeding the UGT73C5-overexpressing plants with castasterone (CS) and brassinolide (BL) caused a two orders of magnitude increase of 23-O-glucosides of CS and BL. The results suggested a role of glucosylation by UGT73C5 in BR homeostasis [PMID 16214889]. 

A brassinosteroid sulfotransferase activity was also found in Arabidopsis which indicating another possible route of BR-inactivation [PMID 17039368].
